Complex: SET complex
Organism: Homo sapiens
Complex Portal accession: CPX-26715
Also called: ANP32A-HMGB2-NME1-REF1-SET-TREX1 complex; ANP32A-HAP1-HMGB2-NME1-SET-TREX1 complex; APX-HMGB2-NME1-PHAP1-SET-TREX1 complex; APE1-HMGB2-MAPM-NM23-SET-TREX1 complex; APE-HMG2-LANP-NDPKA-SET-TREX1 complex

Multifunctional chromatin-associated complex which translocates from the endoplasmic reticulum to the nucleus in response to superoxide generation by granzyme A to maintain cellular homeostasis. Regulates both genome stability and chromatin structure, and apoptotic pathways. Participates in nucleosome remodelling and transcriptional repression through the histone-chaperone and histone acetyltransferase inhibitory activities of SET and ANP32A, while HMGB2 contributes DNA-bending and chromatin-architectural functions that facilitate access to regulatory regions. APEX1 provides base-excision repair activity, and TREX1 contributes 3'->5' exonuclease function, enabling coordinated processing of damaged or mislocalized DNA. NME1 supports the complex through nucleotide homeostasis and metastasis-suppressor signalling roles. Implicated in genomic stress responses, autoimmunity, and oncogenic transformation. Granzymes released from cytotoxic cells are thought to shift the activity of the SET complex from a role in base-excision repair to one that promotes cell death. Under non-granzyme conditions, the complex may participate in DNA repair responses to oxidative damage. Granzymes drive apoptosis by blocking the complex’s base-excision repair activity and inducing widespread DNA damage.

Gene Ontology: base-excision repair (GO:0006284); histone binding (GO:0042393); chromatin (GO:0000785); exonuclease activity (GO:0004527); endoplasmic reticulum (GO:0005783); granzyme-mediated apoptotic signaling pathway (GO:0008626)

Components:
- NME1 (Nucleoside diphosphate kinase A, UniProt P15531)
- HMGB2 (High mobility group protein B2, UniProt P26583)
- APEX1 (DNA repair nuclease/redox regulator APEX1, UniProt P27695)
- ANP32A (Acidic leucine-rich nuclear phosphoprotein 32 family member A, UniProt P39687)
- SET (Protein SET, UniProt Q01105-2)
- TREX1 (Three-prime repair exonuclease 1, UniProt Q9NSU2)

EC: 2.7.4.6, 3.1.11.2
Rhea reactions: RHEA:27682, RHEA:27678, RHEA:27674, RHEA:30347, RHEA:28582, RHEA:27690, RHEA:27686, RHEA:25237, RHEA:25098, RHEA:81527, RHEA:81467, RHEA:18113, RHEA:44640, RHEA:30939, RHEA:81471
PDB structures: 1JXV, 8VL7, 1UCN, 9AVA, 2HVD, 5UI4, 8OOV, 4ENO, 3L7U, 2HVE
Evidence: biological system reconstruction evidence based on inference from background scientific knowledge used in manual assertion (ECO:0005547)
References: PMID 38157418, PMID 35685777, PMID 16818237